Lunasin as a Promising Plant-Derived Peptide for Cancer Therapy
Lunasin as a Promising Plant-Derived Peptide for Cancer Therapy. Stephanny Miranda Alves de Souza, et al. Int J Mol Sci. 2022 Sep;23(17):9548. PMC9455814, F3

Simplified lunasin mechanism of action against cancer. Lunasin (LUN) has antioxidant capacity, lowering intracellular reactive oxygen species (ROS) levels. Furthermore, lunasin has epigenetic effects, binding to the N-terminus of deacetylated histones H3 and H4, as well as regulating acetylation (Ac) and deacetylation of specific lysines. Lunasin also binds to and antagonizes integrin-mediated signaling pathways, such as Ras/MEK/ERK and PI3K/Akt. Lunasin antagonism on integrins decreases FAK, Src, ERK, and Akt phosphorylation. Integrin antagonism also allows lunasin to inhibit the NF-κB pathway by limiting IκB kinase (IKK) activation. The IKK complex phosphorylates and promotes IκB degradation, releasing p50 and p65 subunits of NF-κB for nuclear translocation and the activation of gene expression. Thus, the epigenetic and integrin-antagonistic actions of lunasin regulate the expression of genes involved in its anticancer properties, including anti-inflammation, immunomodulation, cell cycle arrest, apoptosis induction, and antiproliferation.

Automatic matches of the figure's words to Homo sapiens gene names (unchecked): EPHB2, MAPK1, MAPK3, SRC, FGR, FYN, YES1, TOPORS, PTK2, AKT1, AKT2, AKT3, CHUK, IKBKB, IKBKG, IKBKE, TBK1, RELA, SYT1, GORASP1, WNK1, CD40, ARHGEF7, ASCC1, H3P40, NFKB1, H1-0, H1-1, H1-2, H1-3, H1-4, H1-5, H1-6, H1-7, H1-8, H1-10, H2AB1, H2AJ, H2AZ2, H2AX, MACROH2A1, MACROH2A2, H2AZ1, H2AC1, H2AC6, H2AC7, H2AC12, H2AC14, H2AC21, H2AC20, H2AC25, H2BC1, H2BC3, H2BC5, H2BC9, H2BC11, H2BC12, H2BC13, H2BC14, H2BC15, H2BC17, H2BC18, H2BC19P, H2BC20P, H2BC21, H2BC26, H2BC12L, H2BW2, H2BW1, H3-4, H3-5, H4C7
